EC 4.6.1.1: adenylate cyclase (BRENDA) (part 13 of 25)
Reaction: ATP = 3',5'-cyclic AMP + diphosphate

Ki (continued):
- 0.02 mM for 2',3'-O-bis(5-methylanthraniloyl)-IMP (in 75 mM HEPES/NaOH, pH 7.4, at 25°C); Bordetella pertussis [Geduhn 2011]
- 0.02 mM for 2,4,6-trinitrophenyl-GTP (in the presence of Mn2+); Bordetella pertussis [Goettle 2007]
- 0.02 mM for anthraniloyl-ATP (in the presence of Mg2+); Bordetella pertussis [Goettle 2007]
- 0.02 mM for di-methylanthraniloyl-IMP (in the presence of Mn2+); Bordetella pertussis [Goettle 2007]
- 0.02 mM for inosine 5'-(gamma-thio)triphosphate (Sf9, Mn2+, 100 microM forskolin, 10 mM NaF, 10 microM AlCl3); Mus musculus [Gille 2005]
- 0.02 mM for xanthosine 5'-(gamma-thio)triphosphate (S49 cyc-, Mn2+, 100 microM forskolin); Mus musculus [Gille 2005]
- 0.021 mM for 2',3'-O-(2,4,6-trinitrophenyl)-AMP (VC1-IIC2 in the presence of 0.1 mM forskolin); Rattus norvegicus, Canis lupus familiaris [Mou 2006]
- 0.021 mM for inosine 5'-(gamma-thio)triphosphate (S49 cyc-, Mn2+, 100 microM forskolin); Mus musculus [Gille 2005]
- 0.022 mM for 2'-methylanthraniloyl-3'-d-ATP (in the presence of Mg2+); Bordetella pertussis [Goettle 2007]
- 0.025 mM for xanthosine 5'-(gamma-thio)triphosphate (Sf9, Mn2+, 100 microM forskolin, 10 mM NaF, 10 microM AlCl3); Mus musculus [Gille 2005]
- 0.027 mM for GTP (in the presence of Mn2+); Bordetella pertussis [Goettle 2007]
- 0.029 mM for anthraniloyl-GTP (in the presence of Mn2+); Bordetella pertussis [Goettle 2007]
- 0.031 mM for methylanthraniloyl-ITPgammaS (in the presence of Mg2+); Bordetella pertussis [Goettle 2007]
- 0.032 mM for 3'-methylanthraniloyl-2'-d-ATP (in the presence of Mg2+); Bordetella pertussis [Goettle 2007]
- 0.033 mM for cytidine 5'-(gamma-thio)triphosphate (Sf9, Mn2+, 100 microM forskolin, 10 mM NaF, 10 microM AlCl3); Mus musculus [Gille 2005]
- 0.035 mM for CTP (in the presence of Mn2+); Bordetella pertussis [Goettle 2007]
- 0.036 mM for methylanthraniloyl-CTP (in the presence of Mg2+); Bordetella pertussis [Goettle 2007]
- 0.036 mM for UTPgammaS (in the presence of Mn2+); Bordetella pertussis [Goettle 2007]
- 0.037 mM for di-methylanthraniloyl-IMP (in the presence of Mg2+); Bordetella pertussis [Goettle 2007]
- 0.042 mM for methylanthraniloyl-UTP (in the presence of Mg2+); Bordetella pertussis [Goettle 2007]
- 0.043 mM for methylanthraniloyl-UDP (in the presence of Mn2+); Bordetella pertussis [Goettle 2007]
- 0.05 mM for 2'(3')-O-(N-methylanthraniloyl)-ATP (pH 8.0, 37°C, versus ATP, wild-type catalytic domain Cya2-446); Escherichia coli [Linder 2008]
- 0.051 mM for methylanthraniloyl-ATP (in the presence of Mg2+); Bordetella pertussis [Goettle 2007]
- 0.051 mM for uridine 5'-(gamma-thio)triphosphate (Sf9, Mn2+, 100 microM forskolin, 10 mM NaF, 10 microM AlCl3); Mus musculus [Gille 2005]
- 0.058 mM for 2,4,6-trinitrophenyl-UTP (in the presence of Mn2+); Bordetella pertussis [Goettle 2007]
- 0.058 mM for 8-[(6-(N-methylanthraniloyl)amino)hexyl]-amino-ATP (VC1-IIC2 in the presence of 0.1 mM forskolin); Rattus norvegicus, Canis lupus familiaris [Mou 2006]
- 0.06 mM for diphosphate (forward reaction, 2 microM free Ca2+, pH 7.2, 30°C); Bacillus anthracis [Guo 2004]
- 0.06 mM for methylanthraniloyl-GDP (in the presence of Mn2+); Bordetella pertussis [Goettle 2007]
- 0.071 mM for cytidine 5'-(gamma-thio)triphosphate (S49 cyc-, Mn2+, 100 microM forskolin); Mus musculus [Gille 2005]
- 0.077 mM for ITPgammaS (in the presence of Mn2+); Bordetella pertussis [Goettle 2007]
- 0.091 mM for methylanthraniloyl-ADP (in the presence of Mg2+); Bordetella pertussis [Goettle 2007]
- 0.1 mM for 8-[(6-(N-methylanthraniloyl)amino)hexyl]-amino-ATP (VC1-IIC2 in the presence of 0.1 mM forskolin and GTPgammaS-activated Galphas); Rattus norvegicus, Canis lupus familiaris [Mou 2006]
- 0.1 mM for anthraniloyl-ADP (in the presence of Mg2+); Bordetella pertussis [Goettle 2007]
- 0.1 mM for anthraniloyl-GTP (in the presence of Mg2+); Bordetella pertussis [Goettle 2007]
- 0.1 mM for ITP (in the presence of Mn2+); Bordetella pertussis [Goettle 2007]
- 0.1 mM for methylanthraniloyl-CDP (in the presence of Mg2+); Bordetella pertussis [Goettle 2007]
- 0.1 mM for methylanthraniloyl-IDP (in the presence of Mg2+); Bordetella pertussis [Goettle 2007]
- 0.1 mM for methylanthraniloyl-IMP (in the presence of Mg2+); Bordetella pertussis [Goettle 2007]
- 0.1 mM for methylanthraniloyl-IMP (in the presence of Mn2+); Bordetella pertussis [Goettle 2007]
- 0.1 mM for methylanthraniloyl-UDP (in the presence of Mg2+); Bordetella pertussis [Goettle 2007]
- 0.104 mM for 3'-dATP (wild type); Bacillus anthracis [Gupta 2006]
- 0.11 mM for 2,4,6-trinitrophenyl-ATP (in the presence of Mg2+); Bordetella pertussis [Goettle 2007]
- 0.12 mM for UTP (in the presence of Mn2+); Bordetella pertussis [Goettle 2007]
- 0.132 mM for 3'-dATP (mutant H351N); Bacillus anthracis [Gupta 2006]
- 0.146 mM for 3'-dATP (mutant H351F); Bacillus anthracis [Gupta 2006]
- 0.26 mM for GTP (in the presence of Mg2+); Bordetella pertussis [Goettle 2007]
- 0.27 mM for CTP (in the presence of Mg2+); Bordetella pertussis [Goettle 2007]
- 0.3 mM for diphosphate (forward reaction, 0.1 microM free Ca2+, pH 7.2, 30°C); Bacillus anthracis [Guo 2004]
- 0.32 mM for 2,4,6-trinitrophenyl-GTP (in the presence of Mg2+); Bordetella pertussis [Goettle 2007]
- 0.33 mM for UTP (in the presence of Mg2+); Bordetella pertussis [Goettle 2007]
- 0.35 mM for inosine 5'-(beta,gamma-imido)triphosphate (S49 cyc-, Mn2+, 100 microM forskolin); Mus musculus [Gille 2005]
- 0.4 mM for guanosine 5'-(gamma-thio)triphosphate (Sf9, Mn2+, 100 microM forskolin, 10 mM NaF, 10 microM AlCl3); Mus musculus [Gille 2005]
- 0.41 mM for 2,4,6-trinitrophenyl-CTP (in the presence of Mg2+); Bordetella pertussis [Goettle 2007]
- 0.41 mM for guanosine 5'-(gamma-thio)triphosphate (S49 cyc-, Mn2+, 100 microM forskolin); Mus musculus [Gille 2005]
- 0.44 mM for GTP (Sf9, Mn2+, 100 microM forskolin, 10 mM NaF, 10 microM AlCl3); Mus musculus [Gille 2005]
- 0.48 mM for inosine 5'-(beta,gamma-imido)triphosphate (Sf9, Mn2+, 100 microM forskolin, 10 mM NaF, 10 microM AlCl3); Mus musculus [Gille 2005]
- 0.55 mM for XTP (S49 cyc-, Mn2+, 100 microM forskolin); Mus musculus [Gille 2005]
- 0.6 mM for ITP (S49 cyc-, Mn2+, 100 microM forskolin); Mus musculus [Gille 2005]
- 0.67 mM for GTP (S49 cyc-, Mn2+, 100 microM forskolin); Mus musculus [Gille 2005]
- 0.78 mM for 2,4,6-trinitrophenyl-UTP (in the presence of Mg2+); Bordetella pertussis [Goettle 2007]
- 0.95 mM for XTP (Sf9, Mn2+, 100 microM forskolin, 10 mM NaF, 10 microM AlCl3); Mus musculus [Gille 2005]
- 0.99 mM for ITP (Sf9, Mn2+, 100 microM forskolin, 10 mM NaF, 10 microM AlCl3); Mus musculus [Gille 2005]
- 1 mM for CTP (S49 cyc-, Mn2+, 100 microM forskolin); Mus musculus [Gille 2005]
- 1 mM for diphosphate (reverse reaction, 0.1 microM free Ca2+, pH 7.2, 30°C); Bacillus anthracis [Guo 2004]
- 1 mM for GTP (in 50 mM Tris-HCl (pH 8.0), 50 mM NaCl, 10 mM MgCl2, 10 mM CaCl2, at 37°C); Homo sapiens [Kleinboelting 2014]
- 1.1 mM for ITP (in the presence of Mg2+); Bordetella pertussis [Goettle 2007]
- 1.1 mM for UTP (S49 cyc-, Mn2+, 100 microM forskolin); Mus musculus [Gille 2005]
- 1.2 mM for diphosphate (reverse reaction, 2 microM free Ca2+, pH 7.2, 30°C); Bacillus anthracis [Guo 2004]
- 1.3 mM for cAMP (forward reaction, 2 microM free Ca2+, pH 7.2, 30°C); Bacillus anthracis [Guo 2004]
- 1.5 mM for cAMP (reverse reaction, 0.1 microM free Ca2+, pH 7.2, 30°C); Bacillus anthracis [Guo 2004]
- 10 mM for xanthosine 5'-(beta,gamma-imido)triphosphate (S49 cyc-, Mn2+, 100 microM forskolin); Mus musculus [Gille 2005]
- 10 mM for xanthosine 5'-(beta,gamma-imido)triphosphate (Sf9, Mn2+, 100 microM forskolin, 10 mM NaF, 10 microM AlCl3); Mus musculus [Gille 2005]
- 2 mM for cAMP (reverse reaction, 2 microM free Ca2+, pH 7.2, 30°C); Bacillus anthracis [Guo 2004]
- 2.2 mM for UTP (Sf9, Mn2+, 100 microM forskolin, 10 mM NaF, 10 microM AlCl3); Mus musculus [Gille 2005]
- 2.4 mM for guanosine 5'-(beta,gamma-imido)triphosphate (Sf9, Mn2+, 100 microM forskolin, 10 mM NaF, 10 microM AlCl3); Mus musculus [Gille 2005]
- 2.5 mM for uridine 5'-(beta,gamma-imido)triphosphate (S49 cyc-, Mn2+, 100 microM forskolin); Mus musculus [Gille 2005]
- 2.8 mM for uridine 5'-(beta,gamma-imido)triphosphate (Sf9, Mn2+, 100 microM forskolin, 10 mM NaF, 10 microM AlCl3); Mus musculus [Gille 2005]
- 2.9 mM for CTP (Sf9, Mn2+, 100 microM forskolin, 10 mM NaF, 10 microM AlCl3); Mus musculus [Gille 2005]
- 3 mM for guanosine 5'-(beta,gamma-imido)triphosphate (S49 cyc-, Mn2+, 100 microM forskolin); Mus musculus [Gille 2005]
- 3.7 mM for cAMP (forward reaction, 0.1 microM free Ca2+, pH 7.2, 30°C); Bacillus anthracis [Guo 2004]

IC50:
- 0.0000034 mM for Oxytocin; Homo sapiens [Koshimizu 2010]
- 0.000011 mM for poly-phosphate 75 (recombinant enzyme, in 50 mM Tris-HCl (pH 7.5), at 30°C); Mycobacterium tuberculosis [Guo 2009]
- 0.000012 mM for poly-phosphate 45 (recombinant enzyme, in 50 mM Tris-HCl (pH 7.5), at 30°C); Mycobacterium tuberculosis [Guo 2009]
- 0.000012 mM for poly-phosphate 68 (recombinant enzyme, in 50 mM Tris-HCl (pH 7.5), at 30°C); Mycobacterium tuberculosis [Guo 2009]
- 0.000018 mM for poly-phosphate 30 (recombinant enzyme, in 50 mM Tris-HCl (pH 7.5), at 30°C); Mycobacterium tuberculosis [Guo 2009]
- 0.00002 mM for Triphosphate (recombinant enzyme, in 50 mM Tris-HCl (pH 7.5), at 30°C); Mycobacterium tuberculosis [Guo 2009]
- 0.000022 mM for arginine-vasopressin; Homo sapiens [Koshimizu 2010]
- 0.000027 mM for poly-phosphate 25 (recombinant enzyme, in 50 mM Tris-HCl (pH 7.5), at 30°C); Mycobacterium tuberculosis [Guo 2009]
- 0.000033 mM for cyclic poly-phosphate 17 (recombinant enzyme, in 50 mM Tris-HCl (pH 7.5), at 30°C); Mycobacterium tuberculosis [Guo 2009]
- 0.0001 mM for poly-phosphate 16 (recombinant enzyme, in 50 mM Tris-HCl (pH 7.5), at 30°C); Mycobacterium tuberculosis [Guo 2009]
- 0.000165 mM for 2',5'-dd-3'-ATP (in 10 mM Tris-HCl pH 7.5, at 30°C); Apis mellifera [Fuss 2010]
- 0.00021 mM for diphosphate (recombinant enzyme, in 50 mM Tris-HCl (pH 7.5), at 30°C); Mycobacterium tuberculosis [Guo 2009]
- 0.00073 mM for 2',5'-dideoxy-3'-adenosine triphosphate (IC50 of about 730 nM); Mycobacterium avium [Shenoy 2005]
- 0.00075 mM for 2',5'-dideoxyadenosine-3'-triphosphate; Mycobacterium avium [Shenoy 2006]
- 0.001 mM for 17beta-estra-1(10),2,4-triene-2,3,17-triol; Arthrospira platensis [Schlicker 2008]
- 0.002 mM for 2-hydroxyestradiol (IC50 of about 2 microM); Arthrospira platensis [Steegborn 2005]
- 0.002 mM for 2-hydroxyestradiol (reversible inhibition of recombinant soluble enzyme in dose dependent manner, IC50 in low micromolar range, trans-membrane enzyme VII IC50 of about 2 microM); Homo sapiens [Steegborn 2005]
- 0.002 mM for cyclic triphosphate (recombinant enzyme, in 50 mM Tris-HCl (pH 7.5), at 30°C); Mycobacterium tuberculosis [Guo 2009]
- 0.005 mM for 1,2,3,4,5,6,7,8,13,13,14,14-dodecachloro-1,4,4a,4b,5,8,8a,12b-octahydro-11-sulfo-1,4:5,8-dimethanotriphenylene-10-carboxylic acid; Arthrospira platensis [Schlicker 2008]
- 0.005 mM for KH7 (at pH 7.5 and 37°C); Plasmodium falciparum [Salazar 2012]
- 0.00578 mM for 2-amino-7-(furanyl)-7,8-dihydro-5(6H)-quinazolinone (inhibition of ACB in cell lysates); Dictyostelium discoideum [Alvarez-Curto 2007]
- 0.008 mM for 2-hydroxyestradiol (at pH 7.5 and 37°C); Plasmodium falciparum [Salazar 2012]
- 0.015 mM for 3,20-dioxopregn-4-en-21-yl 4-bromobenzenesulfonate; Arthrospira platensis [Schlicker 2008]
- 0.016 mM for alpha-cyano-(3,4,5-trihydroxy)cinnamonitrile (inhibition of ACG in cell lysates); Dictyostelium discoideum [Alvarez-Curto 2007]
- 0.0166 mM for alpha-cyano-(3,4,5-trihydroxy)cinnamonitrile (inhibition of ACG in cell lysates); Dictyostelium discoideum [Alvarez-Curto 2007]
- 0.03 mM for 2',3'-O-isopropylidene adenosine (inhibition of DcAMP-induced ACA activation in intact cells); Dictyostelium discoideum [Alvarez-Curto 2007]
- 0.0302 mM for 3'-AMP (in 10 mM Tris-HCl pH 7.5, at 30°C); Apis mellifera [Fuss 2010]
- 0.031 mM for 2',3'-O-isopropylidene adenosine (inhibition of ACA in intact cells); Dictyostelium discoideum [Alvarez-Curto 2007]
- 0.036 mM for tyrphostin A25 (IC50 of about 36 microM); Mycobacterium avium [Shenoy 2005]
- 0.043 mM for 4,4'-diisothiocyanatostilbene-2,2'-disulfonic acid (in 50 mM Tris-HCl (pH 8.0), 50 mM NaCl, 10 mM MgCl2, 10 mM CaCl2, at 37°C); Homo sapiens [Kleinboelting 2014]
- 0.05 mM for 2',5'-dideoxyadenosine 3'-monophosphate; Mycobacterium avium [Shenoy 2006]
- 0.05 mM for 2'-deoxy-3'-adenosine monophosphate (IC50 of about 50 microM); Mycobacterium avium [Shenoy 2005]
- 0.07 mM for 2'-deoxyadenosine (in 10 mM Tris-HCl pH 7.5, at 30°C); Apis mellifera [Fuss 2010]
- 0.07 mM for 5'-benzyl-12'-hydroxy-2'-methyl-3',6',18-trioxoergotaman (about); Arthrospira platensis [Schlicker 2008]
- 0.075 mM for 2',5'-dideoxyadenosine (inhibition of ACG in cell lysates); Dictyostelium discoideum [Alvarez-Curto 2007]
- 0.076 mM for 2',5'-dideoxyadenosine (inhibition of ACG in cell lysates); Dictyostelium discoideum [Alvarez-Curto 2007]
- 0.095 mM for adenosine (in 10 mM Tris-HCl pH 7.5, at 30°C); Apis mellifera [Fuss 2010]
- 0.1 mM for 2,3,6,23-tetrahydroxyurs-12-en-28-oic acid (about); Arthrospira platensis [Schlicker 2008]
- 0.1 mM for 2,3-dibromo-1-(4-(hydroxy(oxido)amino)phenyl)-3-(4-quinolinyl)-1-propanone (about); Arthrospira platensis [Schlicker 2008]
- 0.1 mM for 4,5,6,7-tetrachloro-3,3-bis(6-hydroxy[1,1'-biphenyl]-3-yl)-2-benzofuran-1(3H)-one (about); Arthrospira platensis [Schlicker 2008]
- 0.119 mM for tyrphostin A25 (IC50 0.119mM, IC50 forskolin-stimulated adenylyl cyclase 1 mM, 37°C, pH 7.5); Homo sapiens [Jaleel 2004]
- 0.2 mM for 1-(bromo(1-naphthyl)methyl)naphthalene (about); Arthrospira platensis [Schlicker 2008]
- 0.207 mM for Caffeine (inhibition of ACG in intact cells); Dictyostelium discoideum [Alvarez-Curto 2007]
- 0.274 mM for 2',5'-dideoxyadenosine (inhibition of ACA in cell lysates); Dictyostelium discoideum [Alvarez-Curto 2007]
- 0.274 mM for 9-tetrahydro-2'-furyladenine (inhibition of ACA in cell lysates); Dictyostelium discoideum [Alvarez-Curto 2007]
- 0.3 mM for Caffeine (inhibition of ACB in intact cells); Dictyostelium discoideum [Alvarez-Curto 2007]
- 0.329 mM for cis-N-(2-phenylcyclopentyl)azacyclotridec-1-en-2-amine (inhibition of ACA in cell lysates); Dictyostelium discoideum [Alvarez-Curto 2007]
- 0.336 mM for 2',5'-dideoxyadenosine (inhibition of ACB in cell lysates); Dictyostelium discoideum [Alvarez-Curto 2007]
- 0.361 mM for Caffeine (inhibition of ACA in intact cells); Dictyostelium discoideum [Alvarez-Curto 2007]
- 0.465 mM for 2',5'-dideoxyadenosine (inhibition of ACA in intact cells); Dictyostelium discoideum [Alvarez-Curto 2007]
- 0.497 mM for cis-N-(2-phenylcyclopentyl)azacyclotridec-1-en-2-amine (inhibition of ACB in cell lysates); Dictyostelium discoideum [Alvarez-Curto 2007]
- 0.602 mM for alpha-cyano-(3,4,5-trihydroxy)cinnamonitrile (inhibition of ACG in intact cells); Dictyostelium discoideum [Alvarez-Curto 2007]
- 0.812 mM for 9-tetrahydro-2'-furyladenine (inhibition of ACA in intact cells); Dictyostelium discoideum [Alvarez-Curto 2007]
- 0.825 mM for Caffeine (inhibition of ACA in cell lysates); Dictyostelium discoideum [Alvarez-Curto 2007]
- 0.885 mM for cis-N-(2-phenylcyclopentyl)azacyclotridec-1-en-2-amine (inhibition of ACG in cell lysates); Dictyostelium discoideum [Alvarez-Curto 2007]
- 1.31 mM for 2-amino-7-(furanyl)-7,8-dihydro-5(6H)-quinazolinone (inhibition of ACA in cell lysates); Dictyostelium discoideum [Alvarez-Curto 2007]
- 11 mM for phosphate (recombinant enzyme, in 50 mM Tris-HCl (pH 7.5), at 30°C); Mycobacterium tuberculosis [Guo 2009]
- 11.19 mM for alpha-cyano-(3,4,5-trihydroxy)cinnamonitrile (inhibition of ACA in intact cells); Dictyostelium discoideum [Alvarez-Curto 2007]
- 13.36 mM for alpha-cyano-(3,4,5-trihydroxy)cinnamonitrile (inhibition of ACB in intact cells); Dictyostelium discoideum [Alvarez-Curto 2007]
- 2.18 mM for 2',3'-O-isopropylidene adenosine (inhibition of ACA in cell lysates); Dictyostelium discoideum [Alvarez-Curto 2007]

KM:
- Km value for Mn2+-ATP is higher in the presence of inorganic carbon than Cl-; Synechocystis sp. [Hammer 2006]
- apparent Km for MnATP 0.393 mM; Mycobacterium avium [Shenoy 2005]
- steady-state FRET experiments of wild-type and mutant enzyme and calmodulin, overview; Bordetella pertussis [Guo 2008]
- 0.0005 mM for ATP; Euglena gracilis [Linder 2006]
- 0.001 mM for ATP (transmebrane isozyme); Rattus norvegicus [Lomovatskaya 2008]
- 0.0022 mM for ATP (native Cya1, pH 7.5, 27°C); Synechocystis sp. [Masuda 2005]
- 0.0022 mM for ATP (pH 7.5, 27°C); Synechocystis sp. PCC 6803 [Masuda 2004]
- 0.0027 mM for ATP (truncated Cya1, pH 7.5, 27°C); Synechocystis sp. [Masuda 2005]
- 0.004 mM for ATP (37°C, pH 7.5, recombinant cyaB1 AC, in the presence of 2 mM Mn2+ and 0.1 mM cAMP); Anabaena sp. [Kanacher 2002]
- 0.005 mM for ATP (mutant enzyme C83A, in the presence of 10 mM Mn2+, at pH 8.5 and 37°C); Yersinia pestis [Gallagher 2011]
- 0.0067 mM for ATP (recombinant CyaB1-maltose binding protein fusion); Anabaena sp. [Tada 2001]
- 0.009 mM for MgATP2- (in presence of almathicin); Rattus norvegicus [Sethi 1993]
- 0.011 mM for ATP (37°C, pH 7.5, recombinant cyaB1 AC, in the presence of 2 mM Mn2+); Anabaena sp. [Kanacher 2002]
- 0.011 mM for ATP (mutant enzyme R63A, in the presence of 10 mM Mn2+, at pH 8.5 and 37°C); Yersinia pestis [Gallagher 2011]
- 0.011 mM for ATP (wild type isoform V, 30°C); Homo sapiens [Chen-Goodspeed 2005]
- 0.0114 mM for ATP (in the presence of Cl-); Synechocystis sp. [Hammer 2006]
- 0.013 mM for ATP (cortical adenylyl cyclase, in the presence of 7 mM Mg2+, at 30°C, pH not specified in the publication); Oryctolagus cuniculus [Erdorf 2011]
- 0.014 mM for ATP (mutant enzyme D55K, in the presence of 10 mM Mn2+, at pH 8.5 and 37°C); Yersinia pestis [Gallagher 2011]
- 0.015 mM for ATP (mutant enzyme E12Q, in the presence of 10 mM Mn2+, at pH 8.5 and 37°C); Yersinia pestis [Gallagher 2011]
- 0.0162 mM for ATP (in the presence of HCO3-); Synechocystis sp. [Hammer 2006]
- 0.019 mM for MgATP2- (in absence of amathicin); Rattus norvegicus [Sethi 1993]
- 0.02 mM for ATP (wild type enzyme, in the presence of 10 mM Mn2+, at pH 8.5 and 37°C); Yersinia pestis [Gallagher 2011]
- 0.021 mM for ATP (wild type isoform VI, 30°C); Homo sapiens [Chen-Goodspeed 2005]
- 0.024 mM for ATP (37°C, pH 7.5, recombinant cyaB1 AC, in the presence of 10 mM Mg2+ and 0.1 mM cAMP); Anabaena sp. [Kanacher 2002]
- 0.026 mM for ATP (mutant isoform V N1090D, 30°C); Homo sapiens [Chen-Goodspeed 2005]
- 0.027 mM for ATP (medulla adenylyl cyclase, in the presence of 7 mM Mg2+, at 30°C, pH not specified in the publication); Oryctolagus cuniculus [Erdorf 2011]
- 0.03 mM for ATP (mutant enzyme F5A, in the presence of 10 mM Mn2+, at pH 8.5 and 37°C); Yersinia pestis [Gallagher 2011]
- 0.0327 mM for ATP (truncated Cya1, pH 7.5, 27°C, 50 mM NaHCO3); Synechocystis sp. [Masuda 2005]
- 0.0339 mM for ATP (native Cya1, pH 7.5, 27°C, 50 mM NaHCO3); Synechocystis sp. [Masuda 2005]
- 0.035 mM for ATP (mutant enzyme L72A, in the presence of 10 mM Mn2+, at pH 8.5 and 37°C); Yersinia pestis [Gallagher 2011]
- 0.035 mM for ATP (mutant enzyme M140A, in the presence of 10 mM Mn2+, at pH 8.5 and 37°C); Yersinia pestis [Gallagher 2011]
- 0.038 mM for ATP (37°C, pH 7.5, recombinant cyaB1 AC, in the presence of 10 mM Mg2+); Anabaena sp. [Kanacher 2002]
- 0.039-0.051 mM for ATP (normal and rous sarcoma transformed); Gallus gallus [Gidwitz 1980]
- 0.045 mM for ATP (in the presence of Mn2+); Bordetella pertussis [Goettle 2007]
- 0.046 mM for ATP (mutant enzyme K76A, in the presence of 10 mM Mn2+, at pH 8.5 and 37°C); Yersinia pestis [Gallagher 2011]
- 0.048 mM for ATP (mutant isoform VI F1078S, 30°C); Homo sapiens [Chen-Goodspeed 2005]
- 0.05 mM for ATP (mutant enzyme R113A, in the presence of 10 mM Mn2+, at pH 8.5 and 37°C); Yersinia pestis [Gallagher 2011]
- 0.05 mM for ATP (recombinant adenylyl cclase, in the presence of Mn2+); Mycobacterium tuberculosis [Reddy 2001]
- 0.06 mM for ATP (mutant enzyme E136A, in the presence of 10 mM Mn2+, at pH 8.5 and 37°C); Yersinia pestis [Gallagher 2011]
- 0.0667 mM for ATP (pH 8.5, 40°C); Pseudomonas aeruginosa [Fulcher 2010]
- 0.067 mM for MnATP2-; Paramecium tetraurelia [Schultz 1983]
- 0.07 mM for ATP; Bos taurus [Shattuck 1985]
- 0.08 mM for ATP; Cavia porcellus [Drummond 1974]
- 0.086 mM for ATP (cortical adenylyl cyclase, in the presence of 7 mM Mg2+, at 30°C, pH not specified in the publication); Oryctolagus cuniculus [Erdorf 2011]
- 0.086 mM for MnATP2-; Bombyx mori [Morishima 1978]
- 0.09 mM for ATP (mutant enzyme K14A, in the presence of 10 mM Mn2+, at pH 8.5 and 37°C); Yersinia pestis [Gallagher 2011]
- 0.094 mM for ATP (after activation of soluble AC with the stimulatory G protein alpha protein and GTP-gamma-S in the presence of Mn2+); Rattus norvegicus [Tesmer 1999]
- 0.1 mM for ATP (Sf9, Mn2+, pH 7.4, 37°C, 100 microM forskolin, 10 mM NaF, 10 microM AlCl3); Mus musculus [Gille 2005]
- 0.1 mM for ATP (membrane-bound ACs); Rattus norvegicus [Willoughby 2007]
- 0.1 mM for ATP (mutant enzyme E10Q, in the presence of 10 mM Mn2+, at pH 8.5 and 37°C); Yersinia pestis [Gallagher 2011]
- 0.11 mM for ATP; Sus scrofa [Forsyth 1978]
- 0.12 mM for ATP (recombinant AC expressed from synthetic AC gene PfAC526-884); Plasmodium falciparum [Weber 2003]
- 0.13 mM for ATP (medulla adenylyl cyclase, in the presence of 7 mM Mg2+, at 30°C, pH not specified in the publication); Oryctolagus cuniculus [Erdorf 2011]
- 0.13 mM for MgATP2-; Bombyx mori [Morishima 1978]
- 0.14 mM for ATP (wild type, pH 8.0, 25°C); Bacillus anthracis [Gupta 2006]
- 0.15 mM for ATP (S49 cyc-, pH 7.4, 37°C, Mn2+, 100 microM forskolin); Mus musculus [Gille 2005]
- 0.153 mM for ATP (pH 8.0, 37°C, recombinant catalytic domain mutant Y394A, 10 mM Mg2+); Escherichia coli [Linder 2008]
- 0.16 mM for ATP (mutant enzyme E136A, in the presence of 20 mM Mg2+, at pH 8.5 and 37°C); Yersinia pestis [Gallagher 2011]
- 0.165 mM for ATP (pH 8.0, 37°C, recombinant catalytic domain mutant W374A, 10 mM Mg2+); Escherichia coli [Linder 2008]
- 0.168 mM for ATP (pH 8.0, 37°C, recombinant catalytic domain mutant W249A, 10 mM Mg2+); Escherichia coli [Linder 2008]
- 0.17 mM for ATP (mutant H351N, pH 8.0, 25°C); Bacillus anthracis [Gupta 2006]
- 0.19 mM for ATP (mutant H351F, pH 8.0, 25°C); Bacillus anthracis [Gupta 2006]
- 0.2 mM for ATP; Nocardia erythropolis [Ide 1971]
- 0.201 mM for ATP (pH 8.0, 37°C, recombinant catalytic domain mutant K136A, 10 mM Mg2+); Escherichia coli [Linder 2008]
- 0.21 mM for ATP (mutant enzyme K14A, in the presence of 20 mM Mg2+, at pH 8.5 and 37°C); Yersinia pestis [Gallagher 2011]
- 0.21 mM for ATP (wild type enzyme, at pH 7.0, in Tris buffer at 37°C); Yersinia pestis [Gallagher 2011]
- 0.216 mM for ATP (pH 8.0, 37°C, recombinant catalytic domain mutant E242A, 10 mM Mg2+); Escherichia coli [Linder 2008]
- 0.24 mM for ATP (mutant enzyme E10Q, in the presence of 20 mM Mg2+, at pH 8.5 and 37°C); Yersinia pestis [Gallagher 2011]
- 0.259 mM for ATP (pH 8.0, 37°C, recombinant catalytic domain mutant K253A, 10 mM Mg2+); Escherichia coli [Linder 2008]
- 0.27 mM for ATP (pH 8.0, 37°C, recombinant catalytic domain, 10 mM Mg2+); Escherichia coli [Linder 2008]
- 0.275 mM for ATP (pH 8.0, 37°C, recombinant catalytic domain mutant E185A, 10 mM Mg2+); Escherichia coli [Linder 2008]
- 0.284 mM for ATP (pH 8.0, 37°C, recombinant catalytic domain mutant K260A, 10 mM Mg2+); Escherichia coli [Linder 2008]
- 0.3 mM for ATP; Homo sapiens [Reddy 1978]
- 0.3 mM for ATP (30°C, pH 7.2, 2 microM free Ca2+); Bacillus anthracis [Guo 2004]
- 0.3-0.4 mM for ATP; Bos taurus [Asbury 1978]
- 0.327 mM for ATP (25°C, plasma membrane isolated from glutamate/malate grown cells); Euglena gracilis [Jasso-Chavez 2002]
- 0.33 mM for adenylimidodiphosphate; Glutamicibacter nicotianae [Takai 1974]
- 0.33 mM for ATP (pH 8.0, 37°C, recombinant catalytic domain mutant S113A, 10 mM Mg2+); Escherichia coli [Linder 2008]
- 0.34 mM for ATP (wild type enzyme, at pH 8.0, in Tris buffer at 37°C); Yersinia pestis [Gallagher 2011]
- 0.37 mM for ATP (wild type enzyme, at pH 7.5, in Tris buffer at 37°C); Yersinia pestis [Gallagher 2011]
- 0.398 mM for ATP (pH 8.0, 37°C, recombinant catalytic domain mutant T189A, 10 mM Mg2+); Escherichia coli [Linder 2008]
- 0.4 mM for ATP; Glutamicibacter nicotianae [Takai 1974]
- 0.4 mM for ATP (mutant VC1-A406P+IIC2-I1006V, 30°C, pH 7.4, 10 mM MnCl, 0.1 mM forskolin); Mammalia [Mou 2005]
- 0.4 mM for ATP (mutant enzyme K76A, in the presence of 20 mM Mg2+, at pH 8.5 and 37°C); Yersinia pestis [Gallagher 2011]
- 0.4 mM for ATP (recombinant TczAC); Trypanosoma cruzi [D'Angelo 2002]
- 0.4 mM for ATP (recombinant form VC1-IIC2, 30°C, pH 7.4, 10 mM Mn2+); Mammalia [Mou 2005]
- 0.427 mM for ATP (25°C, plasma membrane isolated from lactic acid grown cells); Euglena gracilis [Jasso-Chavez 2002]
- 0.43 mM for ATP (recombinant form VC1-IIC2, 30°C, pH 7.4, 10 mM Mn2+, 0.1 mM forskolin, stimulatory G protein alpha subunits guanosine 5'-(gamma-thio)triphosphate); Mammalia [Mou 2005]
- 0.43 mM for ATP (recombinant form VC1-IIC2, 30°C, pH 7.4, 10 mM MnCl, 0.1 mM forskolin); Mammalia [Mou 2005]
- 0.43 mM for ATP (wild type enzyme, at pH 8.5, in Tris buffer at 37°C); Yersinia pestis [Gallagher 2011]
- 0.44 mM for ATP (wild type enzyme, at pH 9.0, in Tris buffer at 37°C); Yersinia pestis [Gallagher 2011]
- 0.44 mM for dATP; Glutamicibacter nicotianae [Takai 1974]
- 0.45 mM for ATP; Escherichia coli [Tao 1974]
- 0.46 mM for ATP (pH 8.0, 37°C, recombinant catalytic domain mutant R19A, 10 mM Mg2+); Escherichia coli [Linder 2008]
- 0.5 mM for ATP; Phycomyces blakesleeanus [Cohen 1980]
- 0.53 mM for ATP (mutant VC1-A409P+IIC2, 30°C, pH 7.4, 10 mM MnCl, 0.1 mM forskolin); Mammalia [Mou 2005]
- 0.533 mM for ATP (pH 8.0, 37°C, recombinant catalytic domain mutant S106A, 10 mM Mg2+); Escherichia coli [Linder 2008]
- 0.55 mM for ATP; Spodoptera frugiperda [Kawabe 1996]
- 0.55 mM for ATP (recombinant form VC1-IIC2, 30°C, pH 7.4, 10 mM Mn2+, stimulatory G protein ALPHA subunits guanosine 5'-(gamma-thio)triphosphate); Mammalia [Mou 2005]
- 0.56 mM for ATP (after activation of soluble AC with the stimulatory G protein alpha protein and GTP-gamma-S in the presence of Mg2+); Rattus norvegicus [Tesmer 1999]
- 0.56 mM for ATP (recombinant form VC1-IIC2, 30°C, pH 7.4, 10 mM Mg2+, 0.1 mM forskolin); Mammalia [Mou 2005]
- 0.57 mM for ATP (mutant VC1+IIC2-I1006V, 30°C, pH 7.4, 10 mM MnCl, 0.1 mM forskolin); Mammalia [Mou 2005]
- 0.6 mM for ATP (recombinant C-terminal cytoplasmic domain of type II adenylyl cyclase); Rattus norvegicus [Hatley 2001]
- 0.6 mM for ATP (recombinant cytosolic domain of type V adenylyl cyclase); Canis lupus familiaris [Hatley 2001]
- 0.6 mM for ATP (wild type enzyme, at pH 8.0 and 30°C); Bordetella pertussis [Selwa 2014]
- 0.609 mM for ATP (in the presence of Mg2+); Bordetella pertussis [Goettle 2007]
- 0.62 mM for ATP (mutant enzyme C83A, in the presence of 20 mM Mg2+, at pH 8.5 and 37°C); Yersinia pestis [Gallagher 2011]

References:
[Shattuck 1985] Shattuck, R.L.; Oldenburg, D.J.; Storm, D.R. Purification and characterization of a calmodulin-sensitive adenylate cyclase from Bordetella pertussis (1985), Biochemistry, 24, 6356-6362.
[Schultz 1983] Schultz, J.E.; Klumpp, S. Adenylate cyclase in cilia from Paramecium (1983), FEBS Lett., 154, 347-350.
[Cohen 1980] Cohen, R.J.; Ness, J.L.; Whiddon, S.M. Adenylate cyclase from Phycomyces sporangiophore (1980), Phytochemistry, 19, 1913-1918.
[Gidwitz 1980] Gidwitz, S.; Toscano, W.A.; Toscano, D.G.; Weber, M.J.; Storm, D.R. A comparison between adenylate cyclase solubilized from normal and Rous sarcoma virus-transformed chicken embryo fibroblasts (1980), Biochim. Biophys. Acta, 627, 1-16.
[Morishima 1978] Morishima, I. Adenylate cyclase in silkworm. Properties of the enzyme in pupal fat body (1978), J. Biochem., 84, 1495-1500.
[Asbury 1978] Asbury, R.F.; Cook, G.H.; Wolff, J. Soluble adenylate cyclase from thyroid membranes (1978), J. Biol. Chem., 253, 5286-5292.
[Reddy 1978] Reddy, N.B.; Oliver, K.L.; Festoff, B.W.; Engel, W.K. Adenylate cyclase system of human skeletal muscle subcellular distribution and general problems (1978), Biochim. Biophys. Acta, 540, 371-388.
[Forsyth 1978] Forsyth, G.W.; Hamilton, D.L.; Goertz, K.E.; Oliphant, L.W. Some comparative properties and localization of porcine jejunal adenylate cyclase (1978), Can. J. Biochem., 56, 280-286.
[Tao 1974] Tao, M. Preparation and properties of adenylate cyclase from Escherichia coli (1974), Methods Enzymol., 38C, 155-160.
[Drummond 1974] Drummond, G.I.; Severson, D.L. Preparation and characterization of adenylate cyclase from heart and skeletal muscle (1974), Methods Enzymol., 38C, 143-149.
[Takai 1974] Takai, K.; Kurashina, Y.; Suzuki-Hori, C.; Okamoto, H.; Hayaishi, O. Adenylate cyclase from Brevibacterium liquefaciens. I. Purification, crystallization, and some properties (1974), J. Biol. Chem., 249, 1965-1972.
[Kawabe 1996] Kawabe, J.I.; Toya, Y.; Schencke, C.; Oka, N.; Ebina, T.; Ishikawa, Y. Soluble adenylyl cyclase from Spodoptera frugiperda (Sf9) cells. Purification and biochemical characterization (1996), J. Biol. Chem., 271, 20132-20137.
[Sethi 1993] Sethi, R.; Dhalla, K.S.; Shah, K.R.; Dhalla, N.S. Characterization of adenylyl cyclase in heart sarcolemma in the absence or presence of alamethicin (1993), Mol. Cell. Biol., 119, 185-193.
[Ide 1971] Ide, M. Adenyl cyclase of bacteria (1971), Arch. Biochem. Biophys., 144, 262-268.
[Jasso-Chavez 2002] Jasso-Chavez, R.; Vega-Segura, A.; El-Hafidi, M.; Moreno-Sanchez, R.; Torres-Marquez, M.E. Kinetic and thermodynamic characterization of adenylyl cyclase from Euglena gracilis (2002), Arch. Biochem. Biophys., 404, 48-54.
[Weber 2003] Weber, J.H.; Vishnyakov, A.; Hambach, K.; Schultz, A.; Schultz, J.E.; Linder, J.U. Adenylyl cyclases from Plasmodium, Paramecium and Tetrahymena are novel ion channel/enzyme fusion proteins (2003), Cell. Signal., 16, 115-125.
[Kanacher 2002] Kanacher, T.; Schultz, A.; Linder, J.U.; Schultz, J.E. A GAF-domain-regulated adenylyl cyclase from Anabaena is a self-activating cAMP switch (2002), EMBO J., 21, 3672-3680.
[Reddy 2001] Reddy, S.K.; Kamireddi, M.; Dhanireddy, K.; Young, L.; Davis, A.; Reddy, P.T. Eukaryotic-like adenylyl cyclases in Mycobacterium tuberculosis H37Rv: cloning and characterization (2001), J. Biol. Chem., 276, 35141-35149.
[D'Angelo 2002] D'Angelo, M.A.; Montagna, A.E.; Sanguineti, S.; Torres, H.N.; Flawia, M.M. A Novel Calcium-stimulated Adenylyl Cyclase from Trypanosoma cruzi, Which Interacts with the Structural Flagellar Protein Paraflagellar Rod (2002), J. Biol. Chem., 277, 35025-35034.
[Tada 2001] Tada, T.; Sekimoto, H.; Ohmori, M. Biochemical characterization of an adenylate cyclase, CyaB1, in the cyanobacterium Anabaena sp. strain PCC 7120 (2001), J. Plant Res., 114, 387-394.
[Hatley 2001] Hatley, M.E.; Gilman, A.G.; Sunahara, R.K. Expression, purification, and assay of cytosolic (catalytic) domains of membrane-bound mammalian adenylyl cyclases (2001), Methods Enzymol., 345, 127-140.
[Tesmer 1999] Tesmer, J.J.G.; Sunahara, R.K.; Johnson, R.A.; Gosselin, G.; Gilman, A.G.; Sprang, S.R. Two-metal-ion catalysis in adenylyl cyclase (1999), Science, 285, 756-760.
[Gupta 2006] Gupta, M.; Alam, S.; Bhatnagar, R. Kinetic characterization and ligand binding studies of His351 mutants of Bacillus anthracis adenylate cyclase (2006), Arch. Biochem. Biophys., 446, 28-34.
[Gille 2005] Gille, A.; Guo, J.; Mou, T.C.; Doughty, M.B.; Lushington, G.H.; Seifert, R. Differential interactions of G-proteins and adenylyl cyclase with nucleoside 5'-triphosphates, nucleoside 5'-[g-thio]triphosphates and nucleoside 5'-[b,g-imido]triphosphates (2005), Biochem. Pharmacol., 71, 89-97.
[Jaleel 2004] Jaleel, M.; Shenoy, A.R.; Visweswariah, S.S. Tyrphostins Are Inhibitors of Guanylyl and Adenylyl Cyclases (2004), Biochemistry, 43, 8247-8255.
[Shenoy 2005] Shenoy, A.R.; Srinivas, A.; Mahalingam, M.; Visweswariah, S.S. An adenylyl cyclase pseudogene in Mycobacterium tuberculosis has a functional ortholog in Mycobacterium avium (2005), Biochimie, 87, 557-563.
[Masuda 2004] Masuda, S.; Ono, T.a. Biochemical characterization of the major adenylyl cyclase, Cya1, in the cyanobacterium Synechocystis sp. PCC 6803 (2004), FEBS Lett., 577, 255-258.
[Masuda 2005] Masuda, S.; Ono, T.a. Adenylyl cyclase activity of Cya1 from the cyanobacterium Synechocystis sp. strain PCC 6803 is inhibited by bicarbonate (2005), J. Bacteriol., 187, 5032-5035.
[Guo 2004] Guo, Q.; Shen, Y.; Zhukovskaya, N.L.; Florian, J.; Tang, W.J. Structural and Kinetic Analyses of the Interaction of Anthrax Adenylyl Cyclase Toxin with Reaction Products cAMP and Pyrophosphate (2004), J. Biol. Chem., 279, 29427-29435.
[Chen-Goodspeed 2005] Chen-Goodspeed, M.; Lukan, A.N.; Dessauer, C.W. Modeling of Gas and Gai Regulation of Human Type V and VI Adenylyl Cyclase (2005), J. Biol. Chem., 280, 1808-1816.
[Steegborn 2005] Steegborn, C.; Litvin, T.N.; Hess, K.C.; Capper, A.B.; Taussig, R.; Buck, J.; Levin, L.R.; Wu, H. A novel mechanism for adenylyl cyclase inhibition from the crystal structure of its complex with catechol estrogen (2005), J. Biol. Chem., 280, 31754-31759.
[Mou 2005] Mou, T.C.; Gille, A.; Fancy, D.A.; Seifert, R.; Sprang, S.R. Structural basis for the inhibition of mammalian membrane adenylyl cyclase by 2 '(3')-O-(N-methylanthraniloyl)-guanosine 5 '-triphosphate (2005), J. Biol. Chem., 280, 7253-7261.
[Hammer 2006] Hammer, A.; Hodgson, D.R.; Cann, M.J. Regulation of prokaryotic adenylyl cyclases by CO2 (2006), Biochem. J., 396, 215-218.
[Alvarez-Curto 2007] Alvarez-Curto, E.; Weening, K.E.; Schaap, P. Pharmacological profiling of the Dictyostelium adenylate cyclases ACA, ACB and ACG (2007), Biochem. J., 401, 309-316.
[Linder 2006] Linder, J.U. Class III adenylyl cyclases: molecular mechanisms of catalysis and regulation (2006), Cell. Mol. Life Sci., 63, 1736-1751.
[Shenoy 2006] Shenoy, A.R.; Visweswariah, S.S. Mycobacterial adenylyl cyclases: biochemical diversity and structural plasticity (2006), FEBS Lett., 580, 3344-3352.
[Mou 2006] Mou, T.C.; Gille, A.; Suryanarayana, S.; Richter, M.; Seifert, R.; Sprang, S.R. Broad specificity of mammalian adenylyl cyclase for interaction with 2,3-substituted purine- and pyrimidine nucleotide inhibitors (2006), Mol. Pharmacol., 70, 878-886.
[Goettle 2007] Goettle, M.; Dove, S.; Steindel, P.; Shen, Y.; Tang, W.J.; Geduhn, J.; Koenig, B.; Seifert, R. Molecular analysis of the interaction of Bordetella pertussis adenylyl cyclase with fluorescent nucleotides (2007), Mol. Pharmacol., 72, 526-535.
[Willoughby 2007] Willoughby, D.; Cooper, D.M. Organization and Ca2+ regulation of adenylyl cyclases in cAMP microdomains (2007), Physiol. Rev., 87, 965-1010.
[Linder 2008] Linder, J.U. Structure-function relationships in Escherichia coli adenylate cyclase (2008), Biochem. J., 415, 449-454.
[Guo 2008] Guo, Q.; Jureller, J.E.; Warren, J.T.; Solomaha, E.; Florian, J.; Tang, W.J. Protein-protein docking and analysis reveal that two homologous bacterial adenylyl cyclase toxins interact with calmodulin differently (2008), J. Biol. Chem., 283, 23836-23845.
[Schlicker 2008] Schlicker, C.; Rauch, A.; Hess, K.C.; Kachholz, B.; Levin, L.R.; Buck, J.; Steegborn, C. Structure-based development of novel adenylyl cyclase inhibitors (2008), J. Med. Chem., 51, 4456-4464.
[Lomovatskaya 2008] Lomovatskaya, L.A.; Romanenko, A.S.; Filinova, N.V. Plant adenylate cyclases (2008), J. Recept. Signal Transduct. Res., 28, 531-542.
[Koshimizu 2010] Koshimizu, T.A.; Tsuchiya, H.; Tsuda, H.; Fujiwara, Y.; Shibata, K.; Hirasawa, A.; Tsujimoto, G.; Fujimura, A. Inhibition of heat shock protein 90 attenuates adenylate cyclase sensitization after chronic morphine treatment (2010), Biochem. Biophys. Res. Commun., 392, 603-607.
[Guo 2009] Guo, Y.L.; Mayer, H.; Vollmer, W.; Dittrich, D.; Sander, P.; Schultz, A.; Schultz, J.E. Polyphosphates from Mycobacterium bovis--potent inhibitors of class III adenylate cyclases (2009), FEBS J., 276, 1094-1103.
[Fuss 2010] Fuss, N.; Mujagic, S.; Erber, J.; Wachten, S.; Baumann, A. Biochemical properties of heterologously expressed and native adenylyl cyclases from the honeybee brain (Apis mellifera L.) (2010), Insect Biochem. Mol. Biol., 40, 573-580.
[Gallagher 2011] Gallagher, D.T.; Kim, S.K.; Robinson, H.; Reddy, P.T. Active-site structure of class IV adenylyl cyclase and transphyletic mechanism (2011), J. Mol. Biol., 405, 787-803.
[Geduhn 2011] Geduhn, J.; Dove, S.; Shen, Y.; Tang, W.J.; Koenig, B.; Seifert, R. Bis-halogen-anthraniloyl-substituted nucleoside 5-triphosphates as potent and selective inhibitors of Bordetella pertussis adenylyl cyclase toxin (2011), J. Pharmacol. Exp. Ther., 336, 104-115.
[Fulcher 2010] Fulcher, N.B.; Holliday, P.M.; Klem, E.; Cann, M.J.; Wolfgang, M.C. The Pseudomonas aeruginosa Chp chemosensory system regulates intracellular cAMP levels by modulating adenylate cyclase activity (2010), Mol. Microbiol., 76, 889-904.
[Erdorf 2011] Erdorf, M.; Seifert, R. Pharmacological characterization of adenylyl cyclase isoforms in rabbit kidney membranes (2011), Naunyn Schmiedebergs Arch. Pharmacol., 383, 357-372.
[Selwa 2014] Selwa, E.; Davi, M.; Chenal, A.; Sotomayor-Perez, A.C.; Ladant, D.; Malliavin, T.E. Allosteric activation of Bordetella pertussis adenylyl cyclase by calmodulin: molecular dynamics and mutagenesis studies (2014), J. Biol. Chem., 289, 21131-21141.
[Salazar 2012] Salazar, E.; Bank, E.M.; Ramsey, N.; Hess, K.C.; Deitsch, K.W.; Levin, L.R.; Buck, J. Characterization of Plasmodium falciparum adenylyl cyclase-beta and its role in erythrocytic stage parasites (2012), PLoS ONE, 7, e39769.
[Kleinboelting 2014] Kleinboelting, S.; Diaz, A.; Moniot, S.; van den Heuvel, J.; Weyand, M.; Levin, L.R.; Buck, J.; Steegborn, C. Crystal structures of human soluble adenylyl cyclase reveal mechanisms of catalysis and of its activation through bicarbonate (2014), Proc. Natl. Acad. Sci. USA, 111, 3727-3732.